Pathway: 7-cyano-7-deazaguanine biosynthesis
Organism: Staphylococcus aureus (strain USA300)

Class: Purine metabolism

Member: 7-cyano-7-deazaguanine synthase, gene queC (SAUSA300_0697), UniProt Q2FIS8, EC 6.3.4.20
  7-carboxy-7-carbaguanine + NH4(+) + 2 ATP => 7-cyano-7-carbaguanine + 2 AMP + 2 diphosphate + 2 H(+) [RHEA:27982]
  7-carboxy-7-carbaguanine + ATP + H(+) => 7-carboxyadenylyl-7-carbaguanine + diphosphate [RHEA:85175]
  7-carboxyadenylyl-7-carbaguanine + NH4(+) => 7-amido-7-carbaguanine + AMP + 2 H(+) [RHEA:85179]
  7-amido-7-carbaguanine + ATP => 7-iminomethyladenylyl-7-carbaguanine + diphosphate [RHEA:85183]
  7-iminomethyladenylyl-7-carbaguanine => 7-cyano-7-carbaguanine + AMP + H(+) [RHEA:85187]
  Cofactors: Zn(2+)
  Evidence for the pathway: by sequence model
